C1a-C1b:*-C1a:C8y-C8y
KEGG reaction class RC03457 (atom-type changes at the reaction centre, the different atoms and the matched atoms)

[Substrate-product pairs]
* 8-Ethyl-12-methyl-3-vinylbacteriochlorophyllide d / 8,12-Diethyl-3-vinylbacteriochlorophyllide d

[Reactions]
* 8-Ethyl-12-methyl-3-vinylbacteriochlorophyllide d + S-Adenosyl-L-methionine <=> 8,12-Diethyl-3-vinylbacteriochlorophyllide d + S-Adenosyl-L-homocysteine (R11507)

[Pathways]
* Porphyrin metabolism (rn00860)
* Biosynthesis of secondary metabolites (rn01110)

[Orthologs]
* bacteriochlorophyllide d C-12(1)-methyltransferase [EC:2.1.1.331] (K13602)
